Cep164 (MGI:MGI:2384878)
Organism: Mus musculus
Type: Gene Ontology causal activity model

Annotated activities:
- Cep164 has protein binding; input Cep120 [physical interaction: PMID 17920017]
Other statements:
- Cep164 (located in centriole) [direct assay: PMID 24469809]
- Cep164 (located in cilium (part of inner medullary collecting duct)) [direct assay: PMID 22718903]
- Cep164 (part of ciliary transition fiber (part of fibroblast)) [direct assay: PMID 23955340]
- Cep164 (part of ciliary transition fiber) [sequence orthology: GO_REF:0000008]